MNXR100033: Glucoamylase, extracellular (glygn5 -> malt)

Reaction: D-maltose + Tyr-194 of apo-glycogenin = Glycogen, structure 5 (glycogenin-2[1,4-Glc]) + H2O
Not balanced or not checked.
Compounds:
- D-maltose (MNXM1106000; chebi:17306), C12H22O11, charge 0, SMILES OC[C@H]1O[C@H](O[C@H]2[C@H](O)[C@@H](O)C(O)O[C@@H]2CO)[C@H](O)[C@@H](O)[C@@H]1O
- Tyr-194 of apo-glycogenin (named as in the source reaction)
- Glycogen, structure 5 (glycogenin-2[1,4-Glc]) (MNXM11717; biggM:glygn5)
- H2O (WATER; mnx:WATER), H2O, charge 0, SMILES [H]O[H]

The same reaction in each source database:
- BiGG GAMYe (Glucoamylase, extracellular (glygn5 -> malt)): Maltose C12H22O11 + Tyr-194 of apo-glycogenin protein (primer for glycogen synthesis) = H2O H2O + Glycogen, structure 5 (glycogenin-2[1,4-Glc])
